(-)-beta-pinene synthase
Rhea reaction RHEA:25496

Enzyme classification: EC 4.2.3.120, (-)-beta-pinene synthase
Equation: (2E)-geranyl diphosphate = (1S,5S)-beta-pinene + diphosphate
Left side:
- (2E)-geranyl diphosphate [geranyl diphosphate(3−)]: CHEBI:58057; formula C10H17O7P2, charge -3; SMILES CC(C)=CCC/C(C)=C/COP(=O)([O-])OP(=O)([O-])[O-]
Right side:
- (1S,5S)-beta-pinene [(−)-β-pinene]: CHEBI:28359; formula C10H16, charge 0; SMILES C=C1CC[C@H]2C[C@@H]1C2(C)C
- diphosphate [diphosphate(3−)]: CHEBI:33019; formula HO7P2, charge -3; SMILES O=P([O-])([O-])OP(=O)([O-])O
Reaction SMILES (left to right): CC(C)=CCC/C(C)=C/COP(=O)([O-])OP(=O)([O-])[O-]>>C=C1CC[C@H]2C[C@@H]1C2(C)C.O=P([O-])([O-])OP(=O)([O-])O
Status: approved, chemically balanced.
Gene Ontology function: GO:0050550 pinene synthase activity
Cross-references: MetaCyc RXN-5107; KEGG R05766
Specific form of: (2E)-geranyl diphosphate = beta-pinene + diphosphate (RHEA:25666)

Enzymes curated in Swiss-Prot (13 proteins, 6 organisms):
- Abies grandis (Grand fir) (Pinus grandis): ag3, Pinene synthase, chloroplastic (O24475; experimental; PMID:9268308)
- Artemisia annua (Sweet wormwood): QH6, (-)-beta-pinene synthase, chloroplastic (Q94G53; experimental; PMID:12226526)
- Picea glauca (White spruce) (Pinus glauca): TPS-Pin-1, (-)-alpha-pinene synthase 1, chloroplastic (F2XF95; experimental; PMID:21385377); TPS-Pin-2, (-)-alpha-pinene synthase 2, chloroplastic (F2XF96; experimental; PMID:21385377)
- Picea sitchensis (Sitka spruce) (Pinus sitchensis): TPS-Pin, (-)-alpha-pinene synthase 1, chloroplastic (F2XFA8; experimental; PMID:21385377); (-)-alpha-pinene synthase 2, chloroplastic (Q6XDB5; experimental; PMID:12970502)
- Pinus banksiana (Jack pine) (Pinus divaricata): TPS-(-)Bpin1, (-)-beta-pinene synthase 1, chloroplastic (R9QMR0; physiological direction left-to-right; experimental; PMID:23679205); TPS-(-)A/Bpin1, (-)-alpha-pinene synthase 1, chloroplastic (R9QMW1; physiological direction left-to-right; experimental; PMID:23679205); TPS-(-)Bpin2, (-)-beta-pinene synthase 2, chloroplastic (R9QMW5; physiological direction left-to-right; experimental; PMID:23679205); TPS-(-)Apin1, (-)-alpha pinene synthase 1, chloroplastic (R9QMY9; physiological direction left-to-right; experimental; PMID:23679205)
- Pinus contorta (Shore pine) (Lodgepole pine): TPS-(-)Bpin1, (-)-beta-pinene synthase 1, chloroplastic (R9QMQ9; physiological direction left-to-right; experimental; PMID:23679205); TPS-(-)Apin1, (-)-alpha pinene synthase 1, chloroplastic (R9QMR3; physiological direction left-to-right; experimental; PMID:23679205); TPS-(-)camp/(+)Apin1, (-)-camphene synthase, chloroplastic (R9QMY8; physiological direction left-to-right; experimental; PMID:23679205)

Literature: PMID:7625832, PMID:8109979, PMID:3392006, PMID:1731633, PMID:21385377, PMID:10562434, PMID:9268308, PMID:10441373, PMID:2768265, PMID:12970502, PMID:15978541, PMID:12226526, PMID:1898071
